NXF5 (Homo sapiens): relations recorded in Comparative Toxicogenomics Database

NXF5 is affected by (+)-catechin [PMID 24763279]; benzo[a]pyrene [PMID 27901495]; butanal [PMID 26079696]; cadmium atom [PMID 24376830]; calcitriol [PMID 21592394]; copper(II) sulfate [PMID 19549813]; testosterone [PMID 21592394].